3-deoxy-D-manno-octulosonate biosynthesis in Brucella suis biovar 1 (strain 1330)

Class: Carbohydrate biosynthesis

Sub-pathway: 3-deoxy-D-manno-octulosonate from D-ribulose 5-phosphate
Step 2 of 3: 2-dehydro-3-deoxyphosphooctonate aldolase, gene kdsA (BR1133), UniProt Q8G0G2, EC 2.5.1.55
  D-arabinose 5-phosphate + phosphoenolpyruvate + H2O = 3-deoxy-alpha-D-manno-2-octulosonate-8-phosphate + phosphate [RHEA:14053]
  Location: Cytoplasm
  Evidence for the pathway: by sequence model
